Relations of Homo sapiens MAP3K1 in Comparative Toxicogenomics Database, through Pathway Commons
This database curates links between chemicals and genes. Its gene-to-gene pairs are inferred by rule, often only because both genes are linked to the same chemical, so the cited papers may not show a direct effect.

MAP3K1 changes the state of BCL2 [PMID 11160861]; JUN [PMID 11160861].
MAP3K1 controls expression of ABCB1; APOA1 [PMID 31842455]; IVL.
MAP3K1 has its expression controlled by IGF1R [PMID 23094148]; TGFB1.
MAP3K1 has its state changed by ABCC10 [PMID 11160861, 19841739]; SLC19A3 [PMID 10737593, 26528626]; SLC22A1 [PMID 9260930, 10737593, 11388889, 12110607, 16141367, 16142924 and 6 more]; SLC22A2 [PMID 9260930, 10737593, 12110607, 16141367, 17220237, 19740083 and 3 more]; SLC22A23 [PMID 10737593, 28597291]; SLC22A3 [PMID 9830022, 10737593, 10966924, 12110607, 12411423, 16141367 and 4 more]; SLC29A4 [PMID 10737593, 20858707]; SLC47A1 [PMID 10737593, 22419765]; SLC47A2 [PMID 10737593, 22419765]; SLC6A2 [PMID 10737593, 24841869, 29908239]; SLC6A3 [PMID 10737593, 17250655, 24841869, 29908239]; SNCA [PMID 10737593, 19032594].
MAP3K1 is affected by (-)-epigallocatechin 3-gallate [PMID 22079256]; 1-chloro-2,4-dinitrobenzene; 17beta-estradiol [PMID 23094148]; 2-methylcholine [PMID 21179406]; 5-fluorouracil [PMID 34151400]; Arsenic [PMID 25304211]; CGP 52608 [PMID 28238834]; Copper [PMID 30911355]; FR900359 [PMID 37730182]; N-methyl-4-phenylpyridinium [PMID 10737593]; Resveratrol [PMID 23452621]; SB 203580 [PMID 27278863]; Silver [PMID 24462830]; Tanshinone I [PMID 15849732]; Urolithin A [PMID 23811531]; Vincristine [PMID 23649840]; all-trans-retinoic acid [PMID 23724009, 33167477]; anthra[1,9-cd]pyrazol-6(2H)-one [PMID 15604272, 27278863]; aristolochic acid A [PMID 33212167]; benzo[a]pyrene [PMID 16041517, 27901495]; benzo[a]pyrene diol epoxide I [PMID 19150397]; bisphenol A [PMID 20170705, 25181051, 29275510, 33670352]; cadmium dichloride [PMID 32512071]; caffeine [PMID 35688186]; calcitriol [PMID 26485663].
MAP3K1 is affected by chelator [PMID 30911355]; copper(II) sulfate [PMID 19549813]; curcumin [PMID 15713895, 17148446, 23452621]; cyclosporin A [PMID 20106945]; dioxygen [PMID 23452621]; doxorubicin [PMID 29803840]; ellagic acid [PMID 23811531]; formaldehyde [PMID 20655997]; geldanamycin [PMID 26705709]; genistein [PMID 23452621]; heptachlor [PMID 9704902]; iohexol [PMID 29705293]; iopamidol [PMID 29705293]; nickel sulfate [PMID 22714537]; nitrogen oxide [PMID 16041517]; o-anisidine [PMID 28089782]; ochratoxin A [PMID 30763683]; paclitaxel [PMID 11160861]; potassium chromate [PMID 22079256]; quercetin [PMID 23727915, 35688186]; silver molecular entity [PMID 29703973]; sodium arsenite [PMID 22714537, 28589171]; sulindac sulfide [PMID 12734198]; temozolomide [PMID 31758290]; urethane [PMID 28818685].
MAP3K1 is affected by valproic acid [PMID 23179753, 25979313, 28001369, 29154799].
MAP3K1 is in a complex with MAPK8; RORA.